ybhL regulon
Rhizobium etli CFN 42, RegPrecise 3

Regulator family: RF00520
Regulog: ybhL - Rhizobiales
Regulator type: RNA regulatory element
Size: 1 genes in 1 operons
Method: comparative genomics reconstruction; positions are relative to the first gene's start codon

Regulated operons:
Operon ybhL
  Element: AGGCATGCTGGAGCT... at -80 (score 68)
  ybhL (RHE_CH03940): Integral membrane protein
